Relations of Homo sapiens TRO in Comparative Toxicogenomics Database, through Pathway Commons
Gene-to-gene relations here were derived automatically, often by joining two papers through a shared chemical. They need not mean that one gene acts on the other.

TRO has its expression controlled by NOG [PMID 27188386]; TGFB1 [PMID 30165855].
TRO is affected by 17beta-estradiol [PMID 30165855]; 2-methylcholine [PMID 21179406]; Selenium [PMID 19244175]; Vitamin E [PMID 19244175]; aldehyde [PMID 25014914]; all-trans-retinoic acid [PMID 23830798]; benzo[a]pyrene [PMID 27901495]; butanal [PMID 26079696]; cadmium atom [PMID 35301059, 37325564]; copper(II) sulfate [PMID 19549813]; cyclosporin A [PMID 25562108]; dexamethasone [PMID 25047013]; dorsomorphin [PMID 27188386]; doxorubicin [PMID 29803840]; hydrogen peroxide [PMID 21179406]; nickel sulfate [PMID 22714537]; p-chloromercuribenzoic acid [PMID 26272509, 27188386]; paracetamol [PMID 26690555]; pentanal [PMID 26079696]; propanal [PMID 26079696]; rotenone [PMID 29955902]; silicon dioxide [PMID 23806026, 25895662]; sodium arsenite [PMID 22714537]; sunitinib [PMID 31533062]; tris(2-butoxyethyl) phosphate [PMID 29024780].
TRO is affected by valproic acid [PMID 23179753, 25979313].